Reaction: 4-[[(7S)-7-Hydroxy-6,7-dihydro-5H-cyclopenta[e]pyrimidin-4-yl]amino]benzonitrile + O2 + H2O = Oxidized 4-[[(7S)-7-hydroxy-6,7-dihydro-5H-cyclopenta[e]pyrimidin-4-yl]amino]benzonitrile + H2O2
Not balanced or not checked.
Compounds:
- 4-[[(7S)-7-Hydroxy-6,7-dihydro-5H-cyclopenta[e]pyrimidin-4-yl]amino]benzonitrile (MNXM166303; sabiorkM:24720), C14H12N4O, charge 0, SMILES N#CC1=CC=C(NC2=NC=NC3=C2CC[C@@H]3O)C=C1
- O2 (MNXM735438; chebi:15379), O2, charge 0, SMILES O=O
- H2O (WATER; mnx:WATER), H2O, charge 0, SMILES [H]O[H]
- Oxidized 4-[[(7S)-7-hydroxy-6,7-dihydro-5H-cyclopenta[e]pyrimidin-4-yl]amino]benzonitrile (MNXM168744; sabiorkM:24696)
- H2O2 (MNXM732620; chebi:16240), H2O2, charge 0, SMILES [H]OO[H]

The same reaction in each source database:
- SABIO-RK: H2O + O2 + 4-[[(7S)-7-Hydroxy-6,7-dihydro-5H-cyclopenta[e]pyrimidin-4-yl]amino]benzonitrile = H2O2 + Oxidized 4-[[(7S)-7-hydroxy-6,7-dihydro-5H-cyclopenta[e]pyrimidin-4-yl]amino]benzonitrile

Names: aldehyde oxidase
EC numbers: 1.2.3.1 (aldehyde oxidase)
Source identifiers: SABIO-RK 9878
MetaNetX MNXR134081
